MNXR165040: N-formylglutamate deformylase

Reaction: citrate + L-glutamate = beta-citrylglutamate + H2O
Mass and charge balanced.
EC numbers: 3.5.1.68 (N-formylglutamate deformylase)

The same reaction in each source database:
- MetaCyc RXN-20717: beta-citryl-L-glutamate + H2O => L-glutamate + citrate
